Curated chemical-gene interactions, Comparative Toxicogenomics Database
Organism: Rattus norvegicus

Interactions in context:
- the compound inhibits the reaction [[EGF protein co-treated with 1-(4-(6-bromobenzo(1,3)dioxol-5-yl)-3a,4,5,9b-tetrahydro-3H-cyclopenta(c)quinolin-8-yl)ethanone] results in decreased activity of ABCC2 protein] (PMID 25813982)
- the compound inhibits the reaction [Taurolithocholic Acid affects the localization of ABCC2 protein] (PMID 31300867)
- the compound inhibits the reaction [Taurolithocholic Acid results in decreased activity of ABCC2 protein] (PMID 31300867)

Compound: Dideoxyadenosine (MeSH D016048)
